MIBiG BGC0001306: asperipin 2a

Organism: Aspergillus flavus NRRL3357 (NCBI taxon 332952)
Biosynthetic class: ribosomal, RiPP
Locus: EQ963476.1, positions 840072-846480
Annotation: completeness unknown, quality questionable.

Compounds
- asperipin 2a

Genes, in cluster order
- AFLA_041370 (EED52435.1): isoflavone reductase family protein
- AFLA_041380 (EED52436.1): MFS multidrug transporter, putative
- AFLA_041390 (EED52437.1): conserved hypothetical protein. predicted role: biosynthetic; domains DUF3328
- AFLA_041400 (EED52438.1): hypothetical protein

References: PMID 26703898